Candidate Homo sapiens genes, from OCR of the figure and alias matching: VHL, ENO1, GAPDH, ADM, EPO, VIM, CDH1, GPI, PGK1, NOS2, IGF2, TGFA, MTOR
Candidate Mus musculus genes, from OCR of the figure and alias matching: Vhl, ras, Eno1, Gapdh, Adm, Epo, Vim, Cdh1, Pgk1, Nos2, Igf2, Tgfa, Mtor, Hif1a, pc, pk

Caption: Ang-2 has been implicated in mediating inflammatory processes, and upregulated in multiple inflammation-related tumors or signaling pathway. With lung cancer volume increasing, intratumoral hypoxia in the absence of vascularization resulted in tumor cells to express Ang-2 inducing angiogenesis for tumor growth and increasing vascular permeability. Overexpression of Ang-2 facilitating proliferation, invasion, metastasis, and EMT of lung cancer cells that could be a new mechanism insight into tumor metastasis by inhibiting E-cadherin and upregulating VIM, Twist and Snail signaling. Ang, angiopoietin; Ang-2, angiopoietin-2; CaMK, calcium/calmodulin-dependent protein kinase; EMT, epithelial-mesenchymal transition; ENO1, enolase 1; EPO, erythropoietin; ET1, endothelin-1; GAPDH, glyceraldehyde-3-phosphate dehydrogenase; Glut1, glucose transporter 1; HIF-1α, hypoxia-inducible factor-1α; HK1, hexokinase 1; HRE, hypoxia-response element; IGF2, insulin-like growth factor 2; IP3, inositol 1,4,5-trisphate; mTOR, mechanistic target of rapamycin kinase; NOS2, nitric oxide synthase 2; Oncogenes, ras, c-myc etc; PLC-γ, phospholipase C gamma; PI3K, phosphatidylinositol 3-kinase; PKC, protein kinase C; RTK, receptor tyrosine kinase; TGFA, transforming growth factor alpha; tumor suppressor genes, pVHL, P53, PTEN, etc. VEGF, vascular endothelial growth factors; VHL, von Hippel-Lidau; VIM, Vimentin.
Paper: Ang-2 promotes lung cancer metastasis by increasing epithelial-mesenchymal transition. Zhizhen Dong, et al. Oncotarget. 2018 Feb 27;9(16):12705-12717. PMC5849167, F5
Pathway figure: Ang-2 up-regulating EMT and facilitating lung cancer metastasis
